Kinase: Camk2a (calcium/calmodulin dependent protein kinase II alpha)
Species: Oryctolagus cuniculus
Database: PhosphoSitePlus kinase-substrate dataset
Notation: residue and position, then seven residues on each side, with modifiable residues in lower case

Substrates (1):
- PPP1R3A (protein phosphatase 1 regulatory subunit 3A): S48 PQPSRRGsESSEEVY (in vivo and in vitro, mouse kinase)
